Drug: Dantrolene (USAN/INN)
KEGG drug D02347

Properties:
* Formula: C14H10N4O5
* Exact mass: 314.0651
* Mol weight: 314.25

Efficacy:
* Skeletal muscle relaxant

Metabolism:
* Enzyme: CYP1A1, CYP1A2, CYP3A

Class:
* Musculo-skeletal system agent
* DG02029  Muscle relaxant
* Metabolizing enzyme substrate
* DG01891  CYP1A1 substrate
* DG01892  CYP1A2 substrate
* DG01633  CYP3A/CYP3A4 substrate

Classification:
* Anatomical Therapeutic Chemical (ATC) classification > M MUSCULO-SKELETAL SYSTEM > M03 MUSCLE RELAXANTS > M03C MUSCLE RELAXANTS, DIRECTLY ACTING AGENTS > M03CA Dantrolene and derivatives > M03CA01 Dantrolene
* Drug groups > Musculo-skeletal system agent > DG02029  Muscle relaxant > DG00778  Dantrolene
* Drug groups > Metabolizing enzyme substrate > DG01891  CYP1A1 substrate > DG00778  Dantrolene
* Drug groups > Metabolizing enzyme substrate > DG01892  CYP1A2 substrate > DG00778  Dantrolene
* Drug groups > Metabolizing enzyme substrate > DG01633  CYP3A/CYP3A4 substrate > DG00778  Dantrolene
* Drug metabolizing enzymes and transporters [br08309.html] > Drug metabolizing enzymes

Comment:
* Same as: C06939
* ATC code: M03CA01
* Chemical structure group: DG00778
* Product (DG00778): D02274<JP/US>

Cross-references:
* CAS: 7261-97-4
* PubChem: 7849406
* LigandBox: D02347
* NIKKAJI: J8.920F
